Text mining of the figure suggests these Homo sapiens genes: NFYA, MBTPS1, MBTPS2, NFYB, NFYC

Caption: The ATF6 pathway. The sensor molecule pATF6(P) located on the ER membrane is transported to the Golgi apparatus by transport vesicles in response to ER stress. In the Golgi apparatus, pATF6(P) is sequentially cleaved by two proteases, S1P and S2P, resulting in release of the cytoplasmic portion pATF6(N) from the ER membrane. pATF6(N) translocates into the nucleus and activates transcription of ER chaperone genes through binding to the cis-acting enhancer ERSE.
Paper: The essential biology of the endoplasmic reticulum stress response for structural and computational biologists. Sadao Wakabayashi, et al. Comput Struct Biotechnol J. 2013;6:e201303010. PMC3962220, F2
Pathway figure: The ATF6 pathway
